UAP1 catalyzes pyrophosphorylation of IRF3, promoting IRF3 activation (Human)
Organism: Homo sapiens
Type: Gene Ontology causal activity model

Activities:
1. protein serine/threonine kinase activity, enabled by TBK1 [direct assay: PMID 22394562]
   input: IRF3 [PMID 22394562]
   occurs in: cytosol [PMID 21813773]
   part of: antiviral innate immune response (part of positive regulation of type I interferon production) [PMID 22394562]
   provides input for step 2 (UAP1 protein serine pyrophosphorylase activity) [direct assay: PMID 22394562]

2. protein serine pyrophosphorylase activity, enabled by UAP1 [direct assay: PMID 36603579]
   input: IRF3 [PMID 36603579]
   occurs in: cytosol [PMID 8025165]
   part of: antiviral innate immune response (part of positive regulation of type I interferon production) [PMID 36603579]
   directly positively regulates (+) step 3 (IRF3 DNA-binding transcription factor activity) [direct assay: PMID 36603579]

3. DNA-binding transcription factor activity, enabled by IRF3 [direct assay: PMID 36603579, PMID 8524823]
   occurs in: nucleus [PMID 10805757, PMID 36603579]
   part of: positive regulation of type I interferon production [PMID 36603579]

Gene products: IRF3, TBK1, UAP1